Il36rn
Organism: Mus musculus
Protein name: Interleukin-36 receptor antagonist protein

Ligands in cell-cell communication lists:
- Il36a (Interleukin-36 alpha): listed by OmniPath ligrecextra; PMID 29180446
- Il36b (Interleukin-36 beta): listed by OmniPath ligrecextra; PMID 25673295
- Q3U0P4: listed by OmniPath ligrecextra; PMID 25673295